7-cyano-7-deazaguanine biosynthesis in Haemophilus influenzae (strain 86-028NP)

Class: Purine metabolism

Member: 7-cyano-7-deazaguanine synthase, gene queC (NTHI1362), UniProt Q4QLA8, EC 6.3.4.20
  7-carboxy-7-carbaguanine + NH4(+) + 2 ATP => 7-cyano-7-carbaguanine + 2 AMP + 2 diphosphate + 2 H(+) [RHEA:27982]
  7-carboxy-7-carbaguanine + ATP + H(+) => 7-carboxyadenylyl-7-carbaguanine + diphosphate [RHEA:85175]
  7-carboxyadenylyl-7-carbaguanine + NH4(+) => 7-amido-7-carbaguanine + AMP + 2 H(+) [RHEA:85179]
  7-amido-7-carbaguanine + ATP => 7-iminomethyladenylyl-7-carbaguanine + diphosphate [RHEA:85183]
  7-iminomethyladenylyl-7-carbaguanine => 7-cyano-7-carbaguanine + AMP + H(+) [RHEA:85187]
  Cofactors: Zn(2+)
  Evidence for the pathway: by sequence model
